Relations of Homo sapiens (4Z,7Z,10Z,13Z,16Z,19Z)-docosahexaenoate in HumanCyc, through Pathway Commons
These relations were computed from reaction records, so a cited paper may support only one of the underlying steps.

(4Z,7Z,10Z,13Z,16Z,19Z)-docosahexaenoate is used to produce (4Z,7Z,10Z,13Z,16Z,19Z)-docosahexaenoyl-CoA(4-); adenosine 5'-monophosphate(2-).
(4Z,7Z,10Z,13Z,16Z,19Z)-docosahexaenoate reacts with coenzyme A(4-).